meleagrin biosynthesis

6 reactions in ModelSEED biochemistry, ordered through shared intermediates.

1. unnamed reaction (rxn43431): 2 O2 + 2 Reduced flavin + roquefortine C <=> 3 H2O + 2 H+ + 2 Flavin + glandicoline A
2. unnamed reaction (rxn46424): O2 + Reduced flavin + glandicoline A <=> H2O + H+ + Flavin + glandicoline B
3. unnamed reaction (rxn47693): S-Adenosyl-L-methionine + glandicoline B <=> S-Adenosyl-homocysteine + H+ + meleagrin
4. unnamed reaction (rxn44657): O2 + Reduced flavin + roquefortine C <=> H2O + H+ + Flavin + N1-hydroxy-roquefortine C
5. unnamed reaction (rxn47397): O2 + Reduced flavin + N1-hydroxy-roquefortine C <=> 2 H2O + H+ + Flavin + roquefortine L
6. unnamed reaction (rxn44088): O2 + Reduced flavin + roquefortine L <=> H2O + H+ + Flavin + glandicoline B

Classes: Alkaloid Biosynthesis; Nitrogen-Containing Secondary Compound Biosynthesis; Secondary Metabolite Biosynthesis

Contained in: superpathway of roquefortine, meleagrin and neoxaline biosynthesis